A KEGG ortholog group

Diseases:
Mitochondrial myopathy with lactic acidosis (H02201)

Functional classification:
KEGG Orthology (KO) > Not Included in Pathway or Brite > Unclassified: metabolism > Lipid metabolism

Name of this ortholog: calcium-independent phospholipase A2-gamma
KEGG ortholog K16815
Symbol: PNPLA8

Genes in model organisms:
Homo sapiens (human): PNPLA8
Mus musculus (house mouse): Pnpla8
Caenorhabditis elegans (nematode): ipla-6
Rattus norvegicus (rat): Pnpla8
Danio rerio (zebrafish): pnpla8, 101885865

References:
Schaloske RH and Dennis EA. The phospholipase A2 superfamily and its group numbering system. Biochim Biophys Acta 1761:1246-59 (2006) doi:10.1016/j.bbalip.2006.07.011
Murakami M et al. Group VIB Ca2+-independent phospholipase A2gamma promotes cellular membrane hydrolysis and prostaglandin production in a manner distinct from other intracellular phospholipases A2. J Biol Chem 280:14028-41 (2005) doi:10.1074/jbc.M413766200
